# trans-3-Chloroallyl aldehyde + H2O <=> trans-3-Chloroacrylic acid + 2 H+
KEGG reaction R05237

Equation
trans-3-Chloroallyl aldehyde + H2O <=> trans-3-Chloroacrylic acid + 2 H+

Compounds
- H2O (C00001, H2O)
- H+ (C00080, H)
- trans-3-Chloroallyl aldehyde (C06613, C3H3ClO)
- trans-3-Chloroacrylic acid (C06614, C3H3ClO2)

Substrate-product pairs
- trans-3-Chloroallyl aldehyde / trans-3-Chloroacrylic acid (RC00218)

Pathways
- Chloroalkane and chloroalkene degradation (map00625)
- Metabolic pathways (map01100)
- Microbial metabolism in diverse environments (map01120)

Enzymes
- aldehyde dehydrogenase (NAD+) (EC 1.2.1.3)

Orthologs
- aldehyde dehydrogenase (NAD+) (ALDH, K00128): human ALDH2, ALDH1B1, ALDH3A2; budding yeast ALD5, HFD1, ALD3, ALD2, ALD4, ALD6; Arabidopsis ALDH2B7, ALDH3H1, ALDH2B4, ALDH22A1, ALDH3I1, ALDH3F1

Comment
- aldehyde dehydrogenase
